Pathway figure: The Therapeutic Potential of T Cell Metabolism
Paper: The Therapeutic Potential of T Cell Metabolism. A. Zarrinpar, et al. Am J Transplant. 2017 Jul;17(7):1705-1712. PMC6705609, Figure 2:

Caption: In response to TCR and CD28 costimulatory signals, CD8 T cells rapidly increase flux of glucose through the glycolysis pathway into lactate and mitochondria. Likewise, glutamine uptake is significantly increased to replenish carbons lost in the TCA cycle to macromolecule synthesis. Memory CD8 T cells acquire a metabolic program that is distinct from naïve T cells where they significantly increase their mitochondrial mass and are reliant on fatty acid oxidation to provide energy. Importantly, manipulation of the metabolic programs of effector and memory T cells appears to influence fate and function, suggesting that targeting the metabolism of responding CD8 T cells may represent a viable approach to facilitating the development of protective immunity or controlling pathogenic processes. FAO, fatty acid oxidation; G6P, glucose-6-phosphate; OXPHOS, oxidative phosphorylation; TCA, tricarboxylic.
